Functional roles, each with the reactions it catalyses.

L-lactate dehydrogenase (EC 1.1.1.27)
  rxn00145: 2 Cytochrome c3+ + L-Lactate <=> Pyruvate + 2 Cytochrome c2+
  rxn00499: NAD + L-Lactate <=> NADH + Pyruvate + H+
  rxn08792: L-Lactate + Ubiquinone-8 => Pyruvate + Ubiquinol-8
  rxn08793: L-Lactate + Menaquinone 8 <=> Pyruvate + Menaquinol 8
Pyruvate kinase (EC 2.7.1.40)
  rxn00148: ATP + Pyruvate <=> ADP + Phosphoenolpyruvate + H+
Phosphoenolpyruvate carboxylase (EC 4.1.1.31)
  rxn00251: H2O + CO2 + Phosphoenolpyruvate => Phosphate + Oxaloacetate + H+
Phosphoenolpyruvate carboxylase, archaeal (EC 4.1.1.31)
  rxn00251: H2O + CO2 + Phosphoenolpyruvate => Phosphate + Oxaloacetate + H+
D-lactate dehydrogenase (EC 1.1.1.28)
  rxn00146: 2 Cytochrome c3+ + D-Lactate <=> Pyruvate + 2 Cytochrome c2+
  rxn00500: NAD + D-Lactate <=> NADH + Pyruvate + H+
  rxn08783: D-Lactate + Ubiquinone-8 => Pyruvate + Ubiquinol-8
Pyruvate formate-lyase (EC 2.3.1.54)
  rxn00157: Acetyl-CoA + Formate <=> CoA + Pyruvate
  rxn04794: CoA + 2-Oxobutyrate <=> Formate + Propionyl-CoA
Pyruvate formate-lyase activating enzyme (EC 1.97.1.4)
  rxn00157: Acetyl-CoA + Formate <=> CoA + Pyruvate
Acetate kinase (EC 2.7.2.1)
  rxn00225: ATP + Acetate <=> ADP + Acetylphosphate
  rxn00985: ATP + Propionate <=> ADP + Propionyl phosphate
Phosphate acetyltransferase (EC 2.3.1.8)
  rxn00173: Phosphate + Acetyl-CoA <=> CoA + Acetylphosphate
  rxn00670: Phosphate + Propionyl-CoA <=> CoA + Propionyl phosphate
Alcohol dehydrogenase (EC 1.1.1.1)
  rxn00543: NAD + Ethanol <=> NADH + H+ + Acetaldehyde
  rxn00763: NADH + H+ + D-Glyceraldehyde => NAD + Glycerol
Acetaldehyde dehydrogenase (EC 1.2.1.10)
  rxn00171: NAD + CoA + Acetaldehyde <=> NADH + Acetyl-CoA + H+
CoA-acylating propionaldehyde dehydrogenase
  rxn09944: NAD + CoA + Propanal <=> NADH + H+ + Propionyl-CoA
Formate efflux transporter (TC 2.A.44 family)
  rxn05559: Formate [outside] + H+ [outside] <=> Formate [inside] + H+ [inside]

These steps belong to the SEED subsystem Fermentations: Mixed acid.
Class: Carbohydrates > Fermentation